Unc5cl (MGI:MGI:1923839)
Organism: Mus musculus
Type: Gene Ontology causal activity model

Annotated activities:
- Unc5cl acts causally upstream of or within positive regulation of canonical NF-kappaB signal transduction [sequence orthology: GO_REF:0000008]
- Unc5cl acts causally upstream of or within positive regulation of JNK cascade [sequence orthology: GO_REF:0000008]
- Unc5cl has peptidase activity [sequence orthology: GO_REF:0000008]
Other statements:
- Unc5cl (located in membrane) [sequence orthology: GO_REF:0000008]